Regulon: Glycine regulon
Organism: Rhodopseudomonas palustris CGA009
Source: RegPrecise 3
Regulator type: RNA regulatory element
Size: 3 genes in 1 operons
Method: comparative genomics reconstruction; positions are relative to the first gene's start codon
Biological process: Glycine metabolism
Effector: Glycine
Regulator family: RF00504
Regulog: Glycine - Rhizobiales

Regulated operons:
- gcvT-gcvH-gcvP. Element: TAAGTCGCGTCGGGA... at -223 (score 49.8); GACTGACATCTGGAA... at -136 (score 35.1). Genes: gcvT (RPA3848): Aminomethyltransferase (glycine cleavage system T protein) (EC 2.1.2.10); gcvH (RPA3849): Glycine cleavage system H protein; gcvP (RPA3850): Glycine dehydrogenase [decarboxylating] (glycine cleavage system P1 protein) (EC 1.4.4.2) / Glycine dehydrogenase [decarboxylating] (glycine cleavage system P2 protein) (EC 1.4.4.2).
